GPR68-mediated signaling via G-alpha-q (phospholipase c-activating, IP3, DAG) following activation by protons (Human).
Organism: Homo sapiens
Type: Gene Ontology causal activity model

Steps, upstream to downstream:
1. G protein-coupled receptor activity, enabled by GPR68 [PMID 39753132]
   input: GNAQ [PMID 39753132]
   occurs in: plasma membrane [PMID 39753132]
   part of: cellular response to acidic pH (part of phospholipase C-activating G protein-coupled receptor signaling pathway) [PMID 39753132]
   small-molecule activator (+): hydron
   directly positively regulates (+) step 2 (GNAQ G protein activity) [PMID 37963465]
2. G protein activity, enabled by GNAQ [PMID 37991948]
   occurs in: plasma membrane [PMID 19001095]
   part of: cellular response to acidic pH (part of phospholipase C-activating G protein-coupled receptor signaling pathway) [PMID 39753132]
   directly positively regulates (+) step 3 (PLCB3 phosphatidylinositol-4,5-bisphosphate phospholipase C activity) [PMID 37991948]
3. phosphatidylinositol-4,5-bisphosphate phospholipase C activity, enabled by PLCB3 [PMID 9188725]
   occurs in: cytoplasm [PMID 29122926]
   output: 1D-myo-inositol 1,4,5-trisphosphate(6-) [PMID 9188725]; 1,2-diacyl-sn-glycerol [PMID 9188725]
   part of: phospholipase C-activating G protein-coupled receptor signaling pathway [PMID 20966218]

Gene products: GNAQ, GPR68, PLCB3